Reaction: R.g.-Keto I = Thiothece-474
Mass and charge balanced.
Compounds:
- R.g.-Keto I (MNXM5915; chebi:80414), C41H58O2, charge 0, SMILES COC(C)(C)CCC(=O)/C(C)=C/C=C/C(C)=C/C=C/C(C)=C/C=C/C=C(C)/C=C/C=C(C)/C=C/C=C(\C)CCC=C(C)C
- Thiothece-474 (MNXM7804; chebi:80416), C41H58O2, charge 0, SMILES COC(C)(C)CCC(=O)/C(C)=C/C=C/C(C)=C/C=C/C(C)=C/C=C/C=C(C)/C=C/C=C(C)/C=C/C1=C(C)CCCC1(C)C

The same reaction in each source database:
- KEGG: R.g.-Keto I <=> Thiothece-474
- ModelSEED: R.g.-Keto I = Thiothece-474

Names: R07848

Source identifiers: KEGG R07848, ModelSEED rxn07639
MetaNetX MNXR111432
